Phophoribosyl ATP (cpd30004) in ModelSEED biochemistry

Formed in:
- ATP + PRPP <=> PPi + Phophoribosyl ATP (rxn33996, EC 2.4.2.17)
Consumed in:
- H2O + Phophoribosyl ATP <=> PPi + Phosphoribosyl-AMP (rxn33997, EC 3.6.1.31)